Akt1 signaling and control of skeletal muscle hypertrophy and atrophy
Randomized control trial to evaluate the effects of acute testosterone administration in men on muscle mass, strength, and physical function following ACL reconstructive surgery: rationale, design, methods. Brian W Wu, et al. BMC Surg. 2014;14:102. PMC4267143, F1

Akt1 signaling and control of skeletal muscle hypertrophy and atrophy. Anabolic signals (e.g. testosterone) initiate phosphorylation (P) of Akt1, which activates protein synthesis via the mTOR pathway. At the same time, Akt1(P) inactivates FOXO3a by phosphorylation and facilitates translocation of FOXO3a out of the nucleus, resulting in inhibition of the atrophy-related genes (atrogens), and thereby decreasing protein degradation. On the other hand, catabolic stimuli (e.g. glucocorticoids) dephosphorylate and thereby inactivate the Akt1 protein. Inactivation of the Akt1 protein allows expression of FOXO3a in the nucleus and subsequent activation of the atrogens, resulting in protein degradation. (Figure adapted from G.A. Nader) [].

Automatic matches of the figure's words to Homo sapiens gene names (unchecked): RPS6KB1, MTOR, AKT1
